MNXR149872: alcohol:NADP+ oxidoreductase

Reaction: an aldehyde + NADPH = NADP(+) + Alcohol
Not balanced or not checked.
Compounds:
- an aldehyde (MNXM277; chebi:17478), CHO*, charge 0, SMILES [*]C=O
- NADPH (MNXM738702; chebi:57783), C21H26N7O17P3, charge -4, SMILES NC(=O)C1=CN([C@@H]2O[C@H](COP(=O)([O-])OP(=O)([O-])OC[C@H]3O[C@@H](N4C=NC5=C4N=CN=C5N)[C@H](OP(=O)([O-])[O-])[C@@H]3O)[C@@H](O)[C@H]2O)C=CC1
- NADP(+) (MNXM5; chebi:58349), C21H25N7O17P3, charge -3, SMILES NC(=O)C1=CC=C[N+]([C@@H]2O[C@H](COP(=O)([O-])OP(=O)([O-])OC[C@H]3O[C@@H](N4C=NC5=C4N=CN=C5N)[C@H](OP(=O)([O-])[O-])[C@@H]3O)[C@@H](O)[C@H]2O)=C1
- Alcohol (MNXM730842; keggC:C00069), H4O*, charge 0, SMILES [H]O[*]([H])([H])[H]
EC numbers: 1.1.1.2 (alcohol dehydrogenase (NADP(+))); 1.1.1.71 (alcohol dehydrogenase [NAD(P)(+)])

The same reaction in each source database:
- KEGG R07328 (alcohol:NADP+ oxidoreductase): Alcohol + NADP+ <=> Aldehyde + NADPH + H+
